# Irofulven (USAN/INN)
KEGG drug D04614

Properties
  Formula: C15H18O3
  Exact mass: 246.1256
  Mol weight: 246.30

Efficacy
  Antineoplastic

Comment
  Semisynthetic derivative of illudin S
  DNA synthesis inhibitor / apoptosis inducer

Cross-references
  CAS: 158440-71-2
  PubChem: 47206458
  LigandBox: D04614
